calcium propionate
Bos taurus, Comparative Toxicogenomics Database, MeSH C514136

Calcium propionate results in increased expression of mRNA:
- CCND1, FFAR2, FFAR3 (PMID 29477151)

Effects on cell and tissue processes:
- calcium propionate results in increased epithelium development, in Rumen (PMID 29477151)
- calcium propionate results in increased fermentation, in Rumen (PMID 29477151)
- calcium propionate affects host-mediated regulation of intestinal microbiota composition, in Rumen (PMID 32113756)
